Caption: Endocannabinoid system-Extracellular vesicles interface. Endocannabinoid signaling is mediated by stimuli in the postsynaptic neuron. The two major endocannabinoid compounds—Anandamide (AEA) and 2-acyl-glycerol (2-AG)—are synthesized by NAPE-PLD and DAGL, respectively. Classically, both AEA and 2-AG can interact with cannabinoid receptors in presynaptic neurons without the need to be packed in vesicles. However, recent studies have shown the presence of different endocannabinoids in extracellular vesicles released by neuronal cells, highlighting the endocannabinoid-extracellular vesicles interface as an important cellular communication pathway
Paper: Cannabinoids and Extracellular Vesicles as Potential Biomarkers and Therapeutic Targets in Neuropsychiatric Disorders: A Hypothesis-Driven Review. Bruno L. Marques, et al. Pharmaceuticals (Basel). 2025 Dec;18(12). PMC12736029, F2
Pathway figure: Endocannabinoid system-Extracellular vesicles interface
